Possible Homo sapiens genes, matched automatically to the figure's text: IKBKB, NFKB1, RELA, SYT1, GORASP1, WNK1, MAPK8, MAPK9, MAPK10, EPHB2, MAPK1, MAPK3, CRK, MAPK14, AIMP2, GRAP2, AHSA1, POLDIP2, MAPK11, MAPK12, MAPK13, BCLAF1, LAMTOR2, IL1A, IL1B

Caption: Schematic representation of BCLAF1 promotes osteoarthritic cartilage degradation by division from LAMTOR2. BCLAF1 interacts with LAMTOR2 near the nucleus and departs to translocate into the nucleus upon IL-1β treatment, and activates MAPK and NF-κB pathways to promote chondrocytes catabolism and cartilage degradation during the OA process. Created with Biorender.com
Paper: BCLAF1 Regulates Osteoarthritic Cartilage Degradation Through Interaction with LAMTOR2. Song Li, et al. Int J Biol Sci. 2025;21(4). PMC11844276, F11
Pathway figure: BCLAF1 promotes osteoarthritic cartilage degradation by division from LAMTOR2
